Organism: Homo sapiens

Steps:

Step 1: Defective MyD88 does not oligomerize within the complex of activated TLR5
Failed reaction: it does not take place, and no products form. Normal inputs: MyD88 variant:TLR5:bacterial flagellin [plasma membrane] + 4 MyD88 variants [cytosol]
TLR5 employs the MyD88-dependent signaling pathway. An autosomal recessive MyD88 deficiency predisposes affected patients to recurrent pyogenic bacterial infection due to abolished TLR-mediated cytokine responses of the blood cells (von Bernuth H et al. 2008; Currie AJ et al. 2004). Here we describe several natural loss-of-function MyD88 variants (E52del, L93P, E65del, S34T) that showed severely reduced NFkB activation in human cell-based assays due to reduced homooligomerization and IRAK4 interaction, the two crucial events in the assembly of the Myddosome complex (George J et al. 2011; Nagpal K et al. 2011; Yamamoto T et al. 2014).
Where:
  MyD88 variant:TLR5:bacterial flagellin = complex of TLR5 homodimer:bacterial flagellin, 2 MyD88 variants
  TLR5 homodimer:bacterial flagellin = complex of 2 TLR5, Flagellin (fliC)
  MyD88 variants = any of MyD88 E52del, MyD88 L93P, MyD88 S34Y, MyD88 E65del
  MyD88 E52del: with Deletion of residues 52 to 52
  MyD88 E65del: with Deletion of residues 65 to 65
Evidence (PubMed): 24316379, 15069402, 18669862, 21325272, 20966070

Genes (2): MYD88, TLR5
Escherichia coli K-12 genes: fliC

Name of the pathway: MyD88 deficiency (TLR5)
Reactome R-HSA-5602680

Part of: Defects in Toll-like Receptor Cascades

Myeloid differentiation primary response (MyD88) is an adaptor protein that mediates intracellular signaling pathways evoked by all Toll-like receptors (TLRs) (except for TLR3) and several interleukin-1 receptors (IL-1Rs) (Medzhitov R et al. 1998). Upon ligand binding, TLRs hetero- or homodimerize and recruit MyD88 through their respective TIR domains. Then, MyD88 oligomerizes via its death domain (DD) and TIR domain and interacts with the interleukin-1 receptor-associated kinases (IRAKs) to form the Myddosome complex (MyD88:IRAK4:IRAK1/2) (Motshwene PG et al. 2009; Lin SC et al. 2010). The Myddosome complex transmits the signal leading to activation of transcription factors such as nuclear factor-kappaB (NFkB) and activator protein 1 (AP1).
Studies have identified patients with autosomal recessive (AR) form of MyD88 deficiency caused by homozygous or compound heterozygous mutations in MYD88 gene leading to abolished protein production (von Bernuth et al. 2008). AR MyD88 deficiency is a type of a primary immunodeficiency characterized by greater susceptibility to pyogenic bacteria such as invasive pneumococcal disease manifested in infancy and early childhood. Patients with MyD88-deficiency show delayed or weak signs of inflammatory responses (Picard C et al. 2010; Picard C et al. 2011).
Functional assessment of MyD88 deficiency revealed that cytokine responses were abolished in patient-derived blood cells upon stimulation with bacterial flagellin, which is recognized by TLR5 (von Bernuth et al. 2008). An NFkB luciferase reporter gene assay using human embryonic kidney 293 (HEK293T) cells showed that MyD88 variants, S34Y, E52del, E53X, L93P, R98C, and R196C, were compromised in the ability to enhance NFkB activation (Yamamoto T et al. 2014). The molecular basis for the observed functional effects (reported for selected mutations) probably faulty Myddosome formation due to impaired MyD88 oligomerization and/or interaction with IRAK4 (George J et al. 2011; Nagpal K et al. 2011; Yamamoto T et al. 2014).
While MyD88 deficiency might be expected to perturb MyD88?IRAK4 dependent TLR7 and TLR8 signaling events associated with the sensing viral infections in the endosome, patients with MyD88 and IRAK4 deficiencies have so far not been reported to be susceptible to viral infection.
Evidence (PubMed): 24316379, 21057262, 9734363, 21734245, 18669862, 21325272, 19592493, 20966070, 20485341